Protoporphyrin-IX biosynthesis in Salmonella enteritidis PT4 (strain P125109)

Class: Porphyrin-containing compound metabolism

Sub-pathway: 5-aminolevulinate from L-glutamyl-tRNA(Glu)
Step 1 of 2: Glutamyl-tRNA reductase, gene hemA (SEN1262), UniProt B5R3J8, EC 1.2.1.70
  (S)-4-amino-5-oxopentanoate + tRNA(Glu) + NADP(+) = L-glutamyl-tRNA(Glu) + NADPH + H(+) [RHEA:12344]
  Evidence for the pathway: by sequence model
Step 2 of 2: Glutamate-1-semialdehyde 2,1-aminomutase, gene hemL (SEN0207), UniProt B5R3G6, EC 5.4.3.8
  (S)-4-amino-5-oxopentanoate = 5-aminolevulinate [RHEA:14265]
  Cofactors: pyridoxal 5'-phosphate
  Location: Cytoplasm
  Evidence for the pathway: by sequence model

Sub-pathway: coproporphyrinogen-III from 5-aminolevulinate
Step 4 of 4: Uroporphyrinogen decarboxylase, gene hemE (SEN3953), UniProt B5QYF2, EC 4.1.1.37
  uroporphyrinogen III + 4 H(+) = coproporphyrinogen III + 4 CO2 [RHEA:19865]
  Location: Cytoplasm
  Function: Catalyzes the decarboxylation of four acetate groups of uroporphyrinogen-III to yield coproporphyrinogen-III.
  Evidence for the pathway: by sequence model

Sub-pathway: protoporphyrinogen-IX from coproporphyrinogen-III (O2 route)
Step 1 of 1: Oxygen-dependent coproporphyrinogen-III oxidase, gene hemF (SEN2432), UniProt B5R4G0, EC 1.3.3.3
  coproporphyrinogen III + O2 + 2 H(+) = protoporphyrinogen IX + 2 CO2 + 2 H2O [RHEA:18257]
  Cofactors: a divalent metal cation
  Location: Cytoplasm
  Function: Involved in the heme biosynthesis. Catalyzes the aerobic oxidative decarboxylation of propionate groups of rings A and B of coproporphyrinogen-III to yield the vinyl groups in protoporphyrinogen-IX.
  Evidence for the pathway: by sequence model
